Drug: alpha 1-Antitrypsin
KEGG drug D11965
Also called: Human alpha 1-Proteinase inibitor, freeze-dried concentrated; Lynspad (TN)

Efficacy:
Elastase inhibitor

Targets:
SERPINA1

Pathways of the targets:
Complement and coagulation cascades (hsa04610)

Classification:
Anatomical Therapeutic Chemical (ATC) classification > B BLOOD AND BLOOD FORMING ORGANS > B02 ANTIHEMORRHAGICS > B02A ANTIFIBRINOLYTICS > B02AB Proteinase inhibitors > B02AB02 Alfa1 antitrypsin
USP drug classification > Genetic, Enzyme, or Protein Disorder: Replacement, Modifiers, Treatment > Alpha 1-proteinase Inhibitor, Human
Therapeutic category of drugs in Japan > 6  Agents against pathologic organisms and parasites > 63  Biological preparations > 634  Human blood preparations > 6343  Plasma preparations
Target-based classification of drugs > Peptidases and inhibitors > Peptidase inhibitors > Serpin family > SERPINA1
New drug approvals in Europe [br08329.html] > European public assessment reports (EPAR) authorised medicine
New drug approvals in Japan [br08318.html] > Drugs with new active ingredients

Comment:
Therapeutic category: 6343
ATC code: B02AB02
Product: D11965<JP>

Cross-references:
CAS: 9041-92-3
PubChem: 497620378
